Regulated entity: TTC5
Type: protein
Organism: Homo sapiens
Identifier: Q8N0Z6
Protein name: Tetratricopeptide repeat protein 5

Curated causal relations that act on it:
- ATM (Serine-protein kinase ATM) up-regulates the activity of TTC5 by phosphorylation at Ser203 (TGQNPKIsQQALSAY).
  Evidence (PMID 15448695; Homo sapiens): Here we report a new pathway in which ATM kinase signals the DNA damage response by targeting the transcriptional cofactor Strap. ATM phosphorylates Strap at a serine residue, stabilizing nuclear Strap and facilitating formation of a stress-responsive co-activator complex.